mycofactocin precursor peptide peptidase
KEGG ortholog K24697
Symbol: mftE
EC: 3.4.14.14

[Functional classification]
- KEGG Orthology (KO) > Not Included in Pathway or Brite > Unclassified: metabolism > Enzymes with EC numbers
- Enzymes > 3. Hydrolases > 3.4  Acting on peptide bonds (peptidases) > 3.4.14  Dipeptidyl-peptidases and tripeptidyl-peptidases > 3.4.14.14  [mycofactocin precursor peptide] peptidase

[Genes in model organisms]
- Mycobacterium tuberculosis H37Rv: Rv0695

[Cross-references]
- COG: COG1402

[References]
- Bruender NA and Bandarian V. The Creatininase Homolog MftE from Mycobacterium smegmatis Catalyzes a Peptide Cleavage Reaction in the Biosynthesis of a Novel Ribosomally Synthesized Post-translationally Modified Peptide (RiPP). J Biol Chem 292:4371-4381 (2017) doi:10.1074/jbc.M116.762062
- Ayikpoe R et al. Mycofactocin Biosynthesis Proceeds through 3-Amino-5-[( p-hydroxyphenyl)methyl]-4,4-dimethyl-2-pyrrolidinone (AHDP); Direct Observation of MftE Specificity toward MftA. Biochemistry 57:5379-5383 (2018) doi:10.1021/acs.biochem.8b00816
